Reaction: H2O + N-Succinyl-L-2-aminoheptanedioate <-> Succinate + 2-Aminoheptanedioate (SABIO-RK)

Escherichia coli: succinyl-diaminopimelate desuccinylase (EC 3.5.1.18).
  - H2O + N-Succinyl-L-2-aminoheptanedioate => 2-Aminoheptanedioate + Succinate; rate law Michaelis-Menten; pH 7, 37 °C; concentration(Zn2+) 4.4e-06 M, Km(N-Succinyl-L-2-aminoheptanedioate) 0.016 M